ammonium metavanadate
Rattus norvegicus, Comparative Toxicogenomics Database, MeSH C101036

Ammonium metavanadate results in decreased activity of protein:
- Gsr (PMID 1514927)
